Starch metabolism in potato photosynthesizing (leaves) and storage (tubers) organs
32Starch metabolism in potato Solanum tuberosum L. E.M. Sergeeva, et al. Vavilovskii Zhurnal Genet Selektsii. 2022 May;26(3):250-263. PMC9168746, F1

Blue arrows indicate the starch biosynthesis and sugar metabolism pathways; black arrows, the starch degradation pathway. Starch degradation in leaves and starch biosynthesis in tubers are shown in more detail. The red arrow indicates the alternative pathway of ADP-glucose synthesis in cytosol and subsequent transport to amyloplasts performed by BT1 (Brittle1-like transporter). Carbohydrates are shown in black: Fru, fructose; F6P, fructose-6-phosphate; Glc, glucose; G1P, glucose-1-phosphate; G6P, glucose-6-phosphate; S6P, sucrose-6-phosphate; TrioseP, triose phosphate; ADP-Glc, ADP-glucose; UDP-Glc, UDP-glucose. Enzymes and invertase inhibitor (in blue): AcInv, vacuolar acid invertase; AGPase, ADP-glucose pyrophosphorylase; ALD, aldolase; AMY, α-amylase; BAM, β-amylase; FK, fructokinase; DPE, 4-α-glucanotransferase; FBP, fructose-1,6-bisphosphatase; GBSS, granule-bound starch synthase; GWD, α-glucan water dikinase; HK, hexokinase; ISA, isoamylase; InvInh, invertase inhibitor; Inv, invertase; PGI, phosphoglucoisomerase; PGM, phosphoglucomutase; PHO, α-glucan phosphorylase; PPase, inorganic pyrophosphatase; PWD, phosphoglucan water dikinase; SBE, starch-branching enzyme; SEX, LSF, phosphoglucan phosphatases; SPP, sucrose phosphate phosphatase; SPS, sucrose phosphate synthase; SS, starch synthase; SuSy, sucrose synthase; UGPase, UDP-glucose pyrophosphorylase. Transporter proteins (in green): GPT, glucose-6-phosphate translocator; NTT, ATP-ADP antiporter; MEX, maltose transporter; TPT, triose phosphate/phosphate translocator; GlcT, glucose transporter; BT1L, Brittle1-like transporter.

Text mining of the figure suggests these Homo sapiens genes: GIP, CP, HTT
